Type: peptide, approved drug

Targets:
1. AMY1 receptor [CALCR|RAMP1] (agonist, full agonist; pEC50 8.9-11.3; human; PMID 15692146, 11023820, 11033437)
2. AMY2 receptor [CALCR|RAMP2] (agonist, full agonist; pEC50 11.4; human; PMID 11033437)
3. AMY3 receptor [CALCR|RAMP3] (agonist, full agonist; pEC50 8.0-10.6; human; PMID 11033437)
4. CT receptor [CALCR] (agonist, full agonist, selective; pEC50 9.0-11.2; human; PMID 15692146, 7588285, 11023820, 12565884, 10342886, 11033437)

Ligand: calcitonin